Pathway figure: Mitochondrial activity pathway
Paper: Analysis and correction of crosstalk effects in pathway analysis. Michele Donato, et al. Genome Res. 2013 Nov;23(11):1885-1893. PMC3814888, F5
Automatic matches of the figure's words to Homo sapiens gene names (unchecked): LRRK2, PINK1, CASP3, CASP9, HTRA2

Caption: Mitochondrial activity pathway. This independent functional module is responsible for the incorrect identification of the pathways Parkinson's disease, Alzheimer's disease, Huntington's disease, and Cardiac Muscle Contraction by the classical ORA.
